A lipid-related gene of Mus musculus (LIPID MAPS Proteome Database).

Similarity: Belongs to the cytochrome P450 family.
GO function: heme binding (IEA); iron ion binding (IEA); oxidoreductase activity, acting on paired donors, with incorporation or reduction of molecular oxygen, reduced flavin or flavoprotein as one donor, and incorporation of one atom of oxygen (IEA)
Domains: Cytochrome P450; Cytochrome P450, conserved site; Cytochrome P450, E-class, group I; Cytochrome P450, E-class, group I, CYP2A-like

Name of this entry: Cyp2g1, cytochrome P450, family 2, subfamily g, polypeptide 1 (Mus musculus).